A mechanism for integrated regulation of motility and adhesion in T cells and its role for transendothelial migration
Regulation of T-lymphocyte motility, adhesion and de-adhesion by a cell surface mechanism directed by low density lipoprotein receptor-related protein 1 and endogenous thrombospondin-1. Toomas Talme, et al. Immunology. 2014 Jun;142(2):176-192. PMC4008226, F8

A mechanism for integrated regulation of motility and adhesion in T cells and its role for transendothelial migration. (a) CXCL12 and integrin ligands up-regulate the cell surface expression of thrombospondin 1 (TSP-1) and lipoprotein receptor-related protein 1 (LRP1). The LRP1 induces motogenic signalling through Janus kinase (JAK) whereas intact TSP-1 induces adhesion to intercellular adhesion molecule 1 (ICAM-1) and fibronectin through its C-terminal domain via CD47. This ‘adhesion pathway’ is triggered by interaction of LRP1-associated calreticulin with the N-terminal domain of TSP-1. Interaction of the N-terminal domain of TSP-1 with LRP1 concomitantly induces cleavage of TSP-1, which accelerates the dominant LRP1-directed motogenic pathway through a 130 000 MW TSP-1 fragment and inhibits the triggering of adhesion. Enhancement of the cell surface expression of intact TSP-1 by shear flow enhances the adhesion pathway. Processing of TSP-1 to a 110 000 MW fragment and reducing expression of LRP1 and associated calreticulin inhibits adhesion. Based on the findings in Fig. TSP-1 is implied to appear as an independent component within the plasma membrane but, owing to limited space, TSP-1 is placed over the membrane. (b) The possible influence of cell surface-expressed TSP-1 and LRP1 induced by CXCL12 and integrin ligands on transendothelial migration. Free-floating cells up-regulate cell surface expression of intact TSP-1. After initial rolling, loosely attached cells in close proximity of the endothelium are activated by CXCL12, which induces cell surface expression of LRP1 and enhances TSP-1 expression. LRP1-calreticulin promotes firm adhesion/spreading to ICAM-1 through intact TSP-1 and CD47 and the association of CD47 to LFA-1. Adhesion and spreading on the endothelium is inhibited by TSP-1 cleavage. LRP1 and 130 000 MW TSP-1 stimulate migration through the endothelium via JAK signalling. Integrins may bypass the need for chemokine signals to initiate transendothelial migration. Subendothelial chemokines or chemokines in endothelial junctions stimulate diapedesis. LRP1-dependent TSP-1 cleavage makes the motogenic LRP1–JAK pathway dominate over the pro-adhesive TSP-1-CD47 pathway.

Candidate Homo sapiens genes, from OCR of the figure and alias matching: CXCL12, LRP1, ICAM1, CD47, CXCR4
